INCENP (Homo sapiens): relations recorded in PhosphoSitePlus

INCENP has its phosphorylation controlled by AURKB [PMID 12925766, 16565220, 18220336, 18669648, 18691976, 18767990 and 43 more]; AURKC [PMID 12925766, 16565220, 18669648, 18691976, 18767990, 19276368 and 16 more]; CDK1 [PMID 19303298, 20619651, 21712546, 22267324, 22617229, 22814604 and 7 more]; CHEK2 [PMID 18691976, 20097925, 22115753, 25159151, 33355621, 37638884]; LATS1 [PMID 12925766, 16565220, 18669648, 18691976, 18767990, 20097925 and 15 more]; LATS2 [PMID 12925766, 16565220, 18669648, 18691976, 18767990, 20097925 and 15 more].
INCENP has its state changed by CDK1 [PMID 19303298, 20619651, 21712546, 21878504, 21987589, 22267324 and 9 more].